Drug: Glatiramer acetate (JAN/USAN)
KEGG drug D04318
Also called: Copaxone (TN)

Properties:
Formula: (C5H9NO4. C3H7NO2. C6H14N2O2. C9H11NO3)x. (C2H4O2)y

Efficacy:
Immunomodulator, T cell receptor antagonist

Diseases:
Multiple sclerosis

Pathways of the targets:
Antigen processing and presentation (hsa04612)

Products:
GLATIRAMER ACETATE (AJENAT PHARMACEUTICALS LLC), GLATIRAMER ACETATE (AJENAT PHARMACEUTICALS LLC), GLATIRAMER ACETATE (Italfarmaco SpA), GLATIRAMER ACETATE (Mylan Pharmaceuticals), GLATIRAMER ACETATE (Mylan Pharmaceuticals), GLATIRAMER ACETATE (Sun Pharmaceutical Industries), GLATIRAMER ACETATE (Sun Pharmaceutical Industries), GLATIRAMER ACETATE (UPSHER-SMITH LABORATORIES), GLATIRAMER ACETATE (Zydus Pharmaceuticals USA), GLATOPA (Bryant Ranch Prepack), GLATOPA (Bryant Ranch Prepack), GLATOPA (Sandoz)

Classification:
Anatomical Therapeutic Chemical (ATC) classification > L ANTINEOPLASTIC AND IMMUNOMODULATING AGENTS > L03 IMMUNOSTIMULANTS > L03A IMMUNOSTIMULANTS > L03AX Other immunostimulants > L03AX13 Glatiramer acetate
USP drug classification > Central Nervous System Agents > Multiple Sclerosis Agents > Glatiramer
Therapeutic category of drugs in Japan > 3  Agents affecting metabolism > 39  Other agents affecting metabolism > 399  Miscellaneous > 3999  Others
Target-based classification of drugs > Cell surface molecules and ligands > Cell adhesion molecules: Ig superfamiy > MHC > MHC1
Target-based classification of drugs > Cell surface molecules and ligands > Cell adhesion molecules: Ig superfamiy > MHC > MHC2
New drug approvals in Japan [br08318.html] > Drugs with new active ingredients

Comment:
Therapeutic category: 3999
ATC code: L03AX13
Product: D04318<JP/US>

Cross-references:
CAS: 147245-92-9
PubChem: 47206245
J-GLOBAL: J2.097.999B
